Pathway figure: Possible signaling pathways controlled by PAMH
Paper: A small molecular activator of cardiac hypertrophy uncovered in a chemical screen for modifiers of the calcineurin signaling pathway. Erik Bush, et al. Proc Natl Acad Sci U S A. 2004 Mar 2;101(9):2870-2875. PMC365712, F6
Text mining of the figure suggests these Homo sapiens genes: PPP3CB, HDAC7, SIRT6, PPP3CC, PPP3R1, PPP3R2, NFAT5, NFATC1, GNA11, SIRT2, HDAC8, HDAC11, NFATC2, HDAC2, SIRT7, PPP3CA, HDAC1, PLCZ1, NFATC4, GNA14, PLCD4, HDAC5, HDAC10, HDAC3, GNA15, SIRT1, SIRT3, PLCD1, PLCG1, PLCG2, HTR2A, HDAC6, NFATC3, PLCB3, GNAQ, HDAC4, PLCB1, SIRT5, SIRT4, HDAC9, PLCD3, PLCE1, PLCB4, PLCB2

Caption: Possible signaling pathways controlled by PAMH. The activity of PAMH is blocked by staurosporin and the tyrosine kinase inhibitor AG490, implicating serine, threonine kinases, and tyrosine kinases, respectively, in the signaling pathway controlled by PAMH. PAMH drives nuclear export of HDAC5 and nuclear import of NFATc and stimulates the expression of MCIP1 and other genes involved in cardiac growth and remodeling. Signaling events that appear to play dominant roles in PAMH signaling are shown in bold. Those that are documented, but for which the relative importance remains to be established, are shown by thin lines, and those that remain hypothetical are shown by dashed lines. Prohypertrophic effectors are in green, and antihypertrophic effectors are in red.
